Organism: Homo sapiens

Steps, following the curated links (steps without a link are placed after those that make their inputs):

Step 1: cAMP binds PKA tetramer
Inputs: 4 cAMP + PKA tetramer
Outputs: PKA tetramer:4xcAMP
Takes place in: cytosol
Protein kinase A (PKA) regulatory subunit isoforms differ in their tissue specificity and functional characteristics. The isoform activated in response to glucagon signaling is not known.
PKA kinase is a tetramer of two regulatory and two catalytic subunits. The regulatory subunits block the activity of the catalytic subunits.
cAMP binds the regulatory subunits, which leads to dissociation of the tetramer into two active dimers made up of a regulatory and a catalytic subunit.
Where:
  cAMP = 3',5'-cyclic AMP(1-)
  PKA tetramer = complex of 2 PKA regulatory subunit, 2 PRKACA,PRKACB,PRKACG
  PKA regulatory subunit = any of PRKAR1A, PRKAR1B, PRKAR2A, PRKAR2B
  PRKACA,PRKACB,PRKACG = any of PRKACA, PRKACB, PRKACG
  PKA tetramer:4xcAMP = complex of 4 cAMP, PKA tetramer
PMID: 16407073
Follows, from another pathway: ATP => 3',5'-cyclic AMP + diphosphate; Adenylate cyclase produces cAMP; Adenylate cyclase converts ATP to 3',5'-cyclic AMP (cAMP) and pyrophosphate
Followed by: step 2

Step 2: cAMP induces dissociation of inactive PKA tetramers
Inputs: PKA tetramer:4xcAMP
Outputs: 2 PRKACA,PRKACB,PRKACG + cAMP:PKA regulatory subunit
Takes place in: cytosol
Catalyst: PKA tetramer:4xcAMP, cAMP binding (active unit: PKA regulatory subunit)
The protein kinase A (PKA) regulatory subunit isoforms differ in their tissue specificity and functional characteristics. The specific isoform activated in response to glucagon signaling is not known. The PKA kinase is a tetramer of two regulatory and two catalytic subunits. The regulatory subunits block the catalytic subunits. Binding of cAMP to the regulatory subunit triggers dissociation of the tetramer into two active dimers made up of a regulatory and a catalytic subunit.
Where:
  cAMP:PKA regulatory subunit = complex of 2 PKA regulatory subunit, 4 cAMP
PMID: 16407073
Leads on, in another pathway, to: hormone-sensitive lipase (HSL) + 2 ATP -> phosphorylated HSL + 2 ADP; Phosphorylation of Aquaporin-2 by Protein Kinase A (PKA); PKA phosphorylates NOS3 (eNOS) on serine-633; Phosphorylation of pChREBP (Thr 653) at Ser(196) by PKA; PKA tetramer:cAMP phosphorylates PF2K-Pase; PKA catalytic subunit translocates to the nucleus

Step 3: PKA phosphorylates DARPP-32 on Thr34
Inputs: DARPP-32 (and/or phosphorylated) + ATP
Outputs: ADP + DARPP-32 phosphorylated on T34
Takes place in: cytosol
Catalyst: PRKACA,PRKACB,PRKACG, cAMP-dependent protein kinase activity (EC 2.7.11.11)
DARPP-32 is phosphorylated by cAMP-dependent protein kinase (PKA) on a single threonine residue, Thr34, resulting in its conversion into a potent inhibitor of protein phosphatase-1.
Where:
  DARPP-32 (and/or phosphorylated) = any of PPP1R1B, p-S102-PPP1R1B, p-S102,S137-PPP1R1B, p-S137-PPP1R1B, p-T75-PPP1R1B, p-T75,S102-PPP1R1B, p-T75,S102,S137-PPP1R1B, p-T75,S137-PPP1R1B
  p-S102-PPP1R1B: with O-phospho-L-serine at 102
  p-S102,S137-PPP1R1B: with O-phospho-L-serine at 137, O-phospho-L-serine at 102
  p-S137-PPP1R1B: with O-phospho-L-serine at 137
  p-T75-PPP1R1B: with O-phospho-L-threonine at 75
  p-T75,S102-PPP1R1B: with O-phospho-L-serine at 102, O-phospho-L-threonine at 75
  p-T75,S102,S137-PPP1R1B: with O-phospho-L-serine at 102, O-phospho-L-threonine at 75, O-phospho-L-serine at 137
  p-T75,S137-PPP1R1B: with O-phospho-L-serine at 137, O-phospho-L-threonine at 75
  DARPP-32 phosphorylated on T34 = any of p-T34-PPP1R1B, p-T34,S102-PPP1R1B, p-T34,S102,S137-PPP1R1B, p-T34,S137-PPP1R1B, p-T34,T75-PPP1R1B, p-T34,T75,S102-PPP1R1B, p-T34,T75,S102,S137-PPP1R1B, p-T34,T75,S137-PPP1R1B
  p-T34-PPP1R1B: with O-phospho-L-threonine at 34
  p-T34,S102-PPP1R1B: with O-phospho-L-serine at 102, O-phospho-L-threonine at 34
  p-T34,S102,S137-PPP1R1B: with O-phospho-L-serine at 137, O-phospho-L-serine at 102, O-phospho-L-threonine at 34
  p-T34,S137-PPP1R1B: with O-phospho-L-serine at 137, O-phospho-L-threonine at 34
  p-T34,T75-PPP1R1B: with O-phospho-L-threonine at 34, O-phospho-L-threonine at 75
  p-T34,T75,S102-PPP1R1B: with O-phospho-L-serine at 102, O-phospho-L-threonine at 75, O-phospho-L-threonine at 34
  p-T34,T75,S102,S137-PPP1R1B: with O-phospho-L-serine at 102, O-phospho-L-threonine at 75, O-phospho-L-serine at 137, O-phospho-L-threonine at 34
  p-T34,T75,S137-PPP1R1B: with O-phospho-L-serine at 137, O-phospho-L-threonine at 75, O-phospho-L-threonine at 34
PMID: 6296685, 6501302
Followed by: step 4

Step 4: DARPP-32 phosphorylated on T34 binds to PP1, inhibiting its function
Inputs: PPP1CA + DARPP-32 phosphorylated on T34
Outputs: Phosphorylated (T34) DARPP-32:PP1A
Takes place in: cytosol
Catalyst: Phosphorylated (T34) DARPP-32:PP1A, protein phosphatase regulator activity (active unit: DARPP-32 phosphorylated on T34)
DARPP-32 is phosphorylated by cAMP-dependent protein kinase (PKA) on a single threonine residue, Thr34, resulting in its conversion into a potent inhibitor of protein phosphatase-1.
Where:
  Phosphorylated (T34) DARPP-32:PP1A = complex of PP1A(Fe and Mn cofactors), DARPP-32 phosphorylated on T34
  PP1A(Fe and Mn cofactors) = complex of PPP1CA, Fe2+, Mn2+
PMID: 6087160

Step 5: PPP3 complex dephosphorylates DARPP-32 on Thr34
Inputs: H2O + DARPP-32 phosphorylated on T34
Outputs: DARPP-32 (and/or phosphorylated) + Pi
Takes place in: cytosol
Catalyst: PPP3 complex, protein serine/threonine phosphatase activity (active unit: PP2B catalytic (Fe3+, Zn2+)) (EC 3.1.3.16)
Calcineurin has been identified as a Ca2+- and calmodulin-dependent phosphoprotein phosphatase. The concentration of the enzyme is relatively high in mammalian brain.
Where:
  PPP3 complex = complex of PPP3CA,B,C:Fe3+:Zn2+:4xCa2+:CaM, PPP3R1
  PPP3CA,B,C:Fe3+:Zn2+:4xCa2+:CaM = complex of PPP3CA,B,C, CALM1:4xCa2+, Fe3+, Zn2+
  PPP3CA,B,C = any of PPP3CC, PPP3CA, PPP3CB
  CALM1:4xCa2+ = complex of 4 Ca2+, CALM1
PMID: 6330098

Step 6: CDK5 phosphorylates DARPP-32 on Thr75
Inputs: DARPP-32 (for CDK5 phosphorylation)
Outputs: p-T75-DARPP32s
Takes place in: cytosol
Catalyst: CDK5, cyclin-dependent protein serine/threonine kinase activity (EC 2.7.11.22)
The amino-acid sequence of DARPP-32 contains consensus phosphorylation sites for proline-directed kinases, including Cdk5, a cyclin-dependent kinase family member which is present in post-mitotic neurons expressing high levels of DARPP-32.
Where:
  DARPP-32 (for CDK5 phosphorylation) = any of PPP1R1B, p-S102-PPP1R1B, p-S102,S137-PPP1R1B, p-T34,S102,S137-PPP1R1B, p-T34,S102-PPP1R1B, p-S137-PPP1R1B, p-T34,S137-PPP1R1B, p-T34-PPP1R1B
  p-T75-DARPP32s = any of p-T75-PPP1R1B, p-T75,S102-PPP1R1B, p-T75,S102,S137-PPP1R1B, p-T34,T75,S102,S137-PPP1R1B, p-T34,T75,S102-PPP1R1B, p-T75,S137-PPP1R1B, p-T34,T75,S137-PPP1R1B, p-T34,T75-PPP1R1B
PMID: 10604473
Followed by: step 9, step 10

Step 7: PKA phosphorylates PDE4B
Inputs: PDE4B-3 + ATP
Outputs: ADP + p-S54-PDE4B-3
Takes place in: cytosol
Catalyst: PRKACA,PRKACB,PRKACG, cAMP-dependent protein kinase activity (EC 2.7.11.11)
Negative regulators: p-T75-DARPP32s
The phosphorylation of the phosphodiesterase increases its activity, forming a negative feedback loop of the cAMP signal.
Where:
  p-S54-PDE4B-3: with O-phospho-L-serine at 54
PMID: 8663227, 9099992
Followed by: step 8

Step 8: cAMP hydrolysis by PDE4B
Inputs: cAMP + H2O
Outputs: AMP
Takes place in: cytosol
Catalyst: p-S54-PDE4B-3, 3',5'-cyclic-AMP phosphodiesterase activity (EC 3.1.4.53)
cAMP-specific 3',5'-cyclic phosphodiesterase 4B (PDE4B) hydrolyzes cAMP to AMP (Huston et al. 1997). Phosphorylation of serine 54 on PDE4B increases its activity.
PMID: 9371714
Follows, from another pathway: ATP => 3',5'-cyclic AMP + diphosphate; Adenylate cyclase produces cAMP; Adenylate cyclase converts ATP into cyclic AMP

Step 9: DARPP-32 phosphorylated on Thr75 binds to PKA, inhibiting its function
Inputs: p-T75-DARPP32s + PRKACA
Outputs: p-T75-DARPP32s:PRKACA
Takes place in: cytosol
Catalyst: p-T75-DARPP32s, cAMP-dependent protein kinase inhibitor activity
DARPP-32 is converted into an inhibitor of protein kinase A (PKA) when phosphorylated at threonine 75 by cyclin-dependent kinase 5 (Cdk5) in brain cells.
Where:
  p-T75-DARPP32s:PRKACA = complex of p-T75-DARPP32s, PRKACA
PMID: 10604473

Step 10: DARPP-32 is dephosphorylated on Thr75 by PP2A
Inputs: p-T75-DARPP32s + H2O
Outputs: Pi + DARPP-32 (for CDK5 phosphorylation)
Takes place in: cytosol
Catalyst: PP2A-ABdeltaC complex, protein serine/threonine phosphatase activity (active unit: PP2A-catalytic subunit C) (EC 3.1.3.16)
PP2A is ubiquitously expressed in eukaryotic cells, existing as a heterotrimeric enzyme composed of a 36-kDa catalytic C subunit, a 64-kDa scaffolding A subunit, and multiple regulatory B subunits. The B subunits are thought to influence enzyme activity, substrate specificity, and subcellular localization. PKA phosphorylates PP2A thereby activating the enzyme and is responsible for dopamine/cAMP-dependent dephosphorylation of Thr-75 of DARPP-32.
Where:
  PP2A-ABdeltaC complex = complex of PP2A-catalytic subunit C, PP2A-subunit A, PPP2R5D
  PP2A-catalytic subunit C = any of PPP2CA, PPP2CB
  PP2A-subunit A = any of PPP2R1A, PPP2R1B
PMID: 17535922, 12065642

Step 11: Inactive catalytic PP2B is activated by the binding of calmodulin
Inputs: CALM1:4xCa2+ + PP2B catalytic (Fe3+, Zn2+)
Outputs: PPP3CA,B,C:Fe3+:Zn2+:4xCa2+:CaM
Takes place in: cytosol
PP2B (calcineurin) is a calcium-dependent, calmodulin-stimulated protein phosphatase. It comprises of two components; a catalytic subunit and a regulatory subunit which confers calcium sensitivity to the complex. PP2B is in equilibrium between active and inactive forms. Because the affinity of calmodulin for the active form is higher than for the inactive form, it stabilises PP2B.
Where:
  PP2B catalytic (Fe3+, Zn2+) = complex of PPP3CA,B,C, Fe3+, Zn2+
Follows, from another pathway: Calcium binds calmodulin

Step 12: PDE4A,C,D hydrolyse cAMP
Inputs: cAMP + H2O
Outputs: AMP
Takes place in: cytosol
Catalyst: PDE4A,C,D, 3',5'-cyclic-AMP phosphodiesterase activity (EC 3.1.4.53)
cAMP-specific 3',5'-cyclic phosphodiesterases (PDE4A-D) hydrolyze cAMP to AMP (Huston et al. 1997).
Where:
  PDE4A,C,D = any of PDE4A, PDE4C, PDE4D
PMID: 9371714
Follows, from another pathway: ATP => 3',5'-cyclic AMP + diphosphate; Adenylate cyclase produces cAMP; Adenylate cyclase converts ATP into cyclic AMP

Members (24): CALM1, CDK5, PDE4A, PDE4B, PDE4C, PDE4D, PPP1CA, PPP1R1B, PPP2CA, PPP2CB, PPP2R1A, PPP2R1B, PPP2R5D, PPP3CA, PPP3CB, PPP3CC, PPP3R1, PRKACA, PRKACB, PRKACG, PRKAR1A, PRKAR1B, PRKAR2A, PRKAR2B

These steps make up the pathway: DARPP-32 events
Reactome R-HSA-180024

Part of: Opioid Signalling

Dopamine- and cAMP-regulated phosphoprotein, Mr 32 kDa (DARPP-32), was identified as a major target for dopamine and protein kinase A (PKA) in striatum. Recent advances now indicate that regulation DARPP-32 phosphorylation provides a mechanism for integrating information arriving at dopaminoceptive neurons, in multiple brain regions, via a variety of neurotransmitters, neuromodulators, neuropeptides, and steroid hormones. Activation of PKA or PKG stimulates DARPP-32 phosphorylation at Thr34, converting DARPP-32 into a potent inhibitor of protein phosphatase-1 (PP-1). DARPP-32 is also phosphorylated at Thr75 by Cdk5, converting DARPP-32 into an inhibitor of PKA. Thus, DARPP-32 has the unique property of being a dual-function protein, acting either as an inhibitor of PP-1 or of PKA.
PMID: 14744247, 2908293